1-Acyl-sn-glycero-3-phosphoethanolamine tetradec-7-enoyl (cpd15315) in ModelSEED biochemistry

formula C19H38NO7P, charge 0, mass 423.0

BiGG 1agpe141

Formed in:
- H2O + phosphatidylethanolamine ditetradec-7-enoyl <=> H+ + tetradecenoate + 1-Acyl-sn-glycero-3-phosphoethanolamine tetradec-7-enoyl (rxn09153, EC 3.1.1.4)
Consumed in:
- H2O + 1-Acyl-sn-glycero-3-phosphoethanolamine tetradec-7-enoyl <=> H+ + Glycerophosphoethanolamine + tetradecenoate (rxn08805, EC 3.1.1.5)